Causal activity model. Organism: Mus musculus.

1. activity of Nhlrc2 [sequence similarity: PMID 30239752]
   is causally upstream of or within step 2 (cell differentiation) [sequence similarity: PMID 30239752]

2. cell differentiation
   occurs in: myofibroblast cell [PMID 30239752]

3. activity of Nhlrc2 [sequence similarity: PMID 30239752]
   is causally upstream of or within step 4 (cytoskeleton organization) [sequence similarity: PMID 30239752]

4. cytoskeleton organization
   occurs in: type III intermediate filament [PMID 30239752]

5. activity of Nhlrc2 [sequence similarity: PMID 30239752]
   is causally upstream of or within cellular component organization [sequence similarity: PMID 30239752]

6. activity of Nhlrc2 [sequence similarity: PMID 30239752]
   is causally upstream of or within vesicle-mediated transport [sequence similarity: PMID 30239752]

Gene products: Nhlrc2

Model: Nhlrc2 mouse PMID:30239752